Aurothioglucose
Rattus norvegicus, Comparative Toxicogenomics Database, MeSH D006051

Interactions in context:
- Aurothioglucose inhibits the reaction [AS3MT protein results in increased methylation of Arsenic] (PMID 15025511)
